MNXR117801: RXN-12912.c

Reaction: 2-oxoglutarate + an aminated amino group donor = a deaminated amine donor + L-glutamate
Not balanced or not checked.
Compounds:
- 2-oxoglutarate (MNXM1368744; chebi:16810), C5H4O5, charge -2, SMILES O=C([O-])CCC(=O)C(=O)[O-]
- an aminated amino group donor (MNXM4466; metacycM:Aminated-Amine-Donors), H6N*, charge 1, SMILES [H][*]([H])([H])[N+]([H])([H])[H]
- a deaminated amine donor (named as in the source reaction)
- L-glutamate (MNXM741173; chebi:29985), C5H8NO4, charge -1, SMILES [NH3+][C@@H](CCC(=O)[O-])C(=O)[O-]
EC numbers: 2.6.1; 2.6.1.-

The same reaction in each source database:
- MetaCyc RXN-12912: 2-oxoglutarate + an aminated amino group donor <=> L-glutamate + a deaminated amino group donor
- ModelSEED rxn23242 (RXN-12912.c): 2-Oxoglutarate + Aminated-Amine-Donors = L-Glutamate + Deaminated-Amine-Donors
